Boldine
KEGG compound C09365

[Properties]
- Formula: C19H21NO4
- Exact mass: 327.1471
- Mol weight: 327.37

[Classification]
- Phytochemical compounds > Alkaloids > Alkaloids derived from tyrosine > Isoquinoline alkaloids

[Cross-references]
- CAS: 476-70-0
- PubChem: 11556
- ChEBI: 3148
- KNApSAcK: C00001822 C00027304
- J-GLOBAL: J312.540H
